(R)-pantothenate biosynthesis in Mycobacterium ulcerans (strain Agy99)

Class: Cofactor biosynthesis

Sub-pathway: (R)-pantoate from 3-methyl-2-oxobutanoate
Step 1 of 2: 3-methyl-2-oxobutanoate hydroxymethyltransferase, gene panB (MUL_1330), UniProt A0PNG6, EC 2.1.2.11
  (6R)-5,10-methylene-5,6,7,8-tetrahydrofolate + 3-methyl-2-oxobutanoate + H2O = 2-dehydropantoate + (6S)-5,6,7,8-tetrahydrofolate [RHEA:11824]
  Cofactors: Mg(2+)
  Location: Cytoplasm
  Evidence for the pathway: by sequence model

Sub-pathway: beta-alanine from L-aspartate
Step 1 of 1: Aspartate 1-decarboxylase, gene panD (MUL_4183), UniProt A0PV49, EC 4.1.1.11
  L-aspartate + H(+) = beta-alanine + CO2 [RHEA:19497]
  Cofactors: pyruvate
  Location: Cytoplasm
  Function: Catalyzes the pyruvoyl-dependent decarboxylation of aspartate to produce beta-alanine.
  Evidence for the pathway: by sequence model

Sub-pathway: (R)-pantothenate from (R)-pantoate and beta-alanine
Step 1 of 1: Pantothenate synthetase, gene panC (MUL_4184), UniProt A0PV50, EC 6.3.2.1
  (R)-pantoate + beta-alanine + ATP = (R)-pantothenate + AMP + diphosphate + H(+) [RHEA:10912]
  Location: Cytoplasm
  Evidence for the pathway: by sequence model
